# SIRT5
Organism: Homo sapiens
Identifier: Q9NXA8
Protein name: NAD-dependent protein deacylase sirtuin-5, mitochondrial

Regulation collected from pathway and interaction resources:
- AR (Androgen receptor) regulates transcription of SIRT5 [HTRIdb; PMID 20610535]
- Small molecules without a cited paper, each acts on SIRT5: 6918837 [CancerDrugsDB]

Intercellular roles and location: intracellular, receptor